Candidate Homo sapiens genes, from OCR of the figure and alias matching: GSK3B, SYVN1, SCN8A, SLC26A5

Caption: As illustrated, the Keap1-independent regulation of Nrf2 protein stability may occur via two pathways. One pathway is that GSK-3β phosphorylates Nrf2 enabling it to be recognized by β-TrCP and ubiquitylated by the β-TrCP-Cul1 E3 ubiquitin ligase complex for the eventual proteasomal degradation. The other pathway is dependent on Hrd1, an E3 ligase that ubiquitylates Nrf2 for proteasomal degradation. Hence, both pathways are negative regulators of Nrf2 protein stability, and inhibition of these pathways would cause Nrf2 activation and increased antioxidant gene expression.
Paper: Regulation of Nrf2 Signaling. Robert Li, et al. React Oxyg Species (Apex). 2019 Nov;8(24):312-322. PMC6830569, F3
Pathway figure: The Keap1-independent regulation of Nrf2 protein stability
